Regulated entity: S
Type: protein
Organism: Severe acute respiratory syndrome coronavirus 2
Identifier: P0DTC2
Protein name: Spike glycoprotein

Curated causal relations that act on it:
1. CTSB (Cathepsin B) up-regulates the activity of S (Spike glycoprotein, Severe acute respiratory syndrome coronavirus 2) by cleavage.
  Evidence (PMID 32142651; Homo sapiens, CACO-2 cell): SARS-2-S can use both CatB/L as well as TMPRSS2 for priming in these cell lines.
2. CTSL (Procathepsin L) up-regulates the activity of S (Spike glycoprotein, Severe acute respiratory syndrome coronavirus 2) by cleavage.
  Evidence (PMID 32142651; Homo sapiens, CACO-2 cell): SARS-2-S can use both CatB/L as well as TMPRSS2 for priming in these cell lines.
3. FURIN (Furin) up-regulates the activity of S (Spike glycoprotein, Severe acute respiratory syndrome coronavirus 2) by cleavage.
  Evidence (PMID 32362314; Homo sapiens, Calu-3 cell): Here, we report that the cellular protease furin cleaves the spike protein at the S1/S2 site and that cleavage is essential for S-protein-mediated cell-cell fusion and entry into human lung cells.
4. TMPRSS2 (Transmembrane protease serine 2) up-regulates the activity of S (Spike glycoprotein, Severe acute respiratory syndrome coronavirus 2) by cleavage.
  Evidence (PMID 32142651; Homo sapiens): Here, we demonstrate that SARS-CoV-2 uses the SARS-CoV receptor ACE2 for entry and the serine protease TMPRSS2 for S protein priming. The Cellular Serine Protease TMPRSS2 Primes SARS-2- S for Entry, and a Serine Protease Inhibitor Blocks SARS-CoV-2 Infection of Lung Cells
5. TMPRSS4 (Transmembrane protease serine 4) up-regulates the activity of S (Spike glycoprotein, Severe acute respiratory syndrome coronavirus 2) by cleavage.
  Evidence (PMID 32404436; Homo sapiens): TMPRSS2 and TMPRSS4 serine proteases mediate this process by inducing cleavage of the S protein and enhancing membrane fusion.